Possible mechanism for the enhancement of chemotherapy-resistance by DUSP6-overexpressing ovarian cancer cells
Overexpression of DUSP6 enhances chemotherapy-resistance of ovarian epithelial cancer by regulating the ERK signaling pathway. Yan Gao, et al. J Cancer. 2020;11(11):3151-3164. PMC7097933, F11

Possible mechanism for the enhancement of chemotherapy-resistance by DUSP6-overexpressing ovarian cancer cells. Based on RNA-sequencing, with verification by qRT-PCR, DUSP6 is overexpressed in ovarian cancer SP cells. Our study demonstrated that DUSP6-overexpressing SKOV3 cells possess lower levels of CyclinD3. As DUSP6 is a known negative regulator of ERK1/2, we revealed that overexpression of DUSP6 decreases phospho-ERK1/2 levels in parallel with attenuated cyclin D3 expression. CyclinD3 plays an important role in G1/S phase transition and decreased levels are linked with G0/G1 cell cycle arrest. Since SP cells are predominantly in G1 arrest, and chemotherapy-resistant, we demonstrated that DUSP6 increases the G0/G1 phase ratio in ovarian cancer cells by negatively regulating ERK signaling, which links cellular quiescence to chemotherapy-resistance.

Possible Homo sapiens genes, matched automatically to the figure's text: GNAO1, GNAI1, GNAI2, GNAI3, GNAT1, GNAT2, GNAT3, GNAZ, RTN1, ZFYVE9, RTN4, SPECC1, DUSP5, DUSP1, DUSP2, DUSP3, DUSP4, DUSP6
